Pathway figure: LncRNA H19 Impairs Chemo and Radiotherapy in Tumorigenesis
Paper: LncRNA H19 Impairs Chemo and Radiotherapy in Tumorigenesis. Carlos Garcia-Padilla, et al. Int J Mol Sci. 2022 Aug;23(15):8309. PMC9368906, F4
Candidate Homo sapiens genes, from OCR of the figure and alias matching: H19, CTNNB1, CD44
Candidate Mus musculus genes, from OCR of the figure and alias matching: H19, Ctnnb1, Cd44

Caption: Schematic representation of molecular mechanism dependent of H19 function in colon cancer. (A) Mode action of methotrexate (MTX), oxaliplatin (OX), and 5-fluorouracil (5-FU) drugs involved in colon cancer treatment. (B) H19 modulate B-catenin signaling pathway genes such as CycD1 or cMYc increasing proliferation and growth ratio. (C) H19 acts as a sponge binding to miR-141 increasing expression B-catenin signaling pathway. (D) H19 blocking expression of RB and p23Kip1 leading to expression of SIRT1 which in turn, increases autophagy process.
